Ortholog: PR domain zinc finger protein 14
KEGG ortholog K24646
Symbol: PRDM14
EC: 2.1.1.-

[Functional classification]
- KEGG Orthology (KO) > Brite Hierarchies > Protein families: genetic information processing > Transcription factors
- Transcription factors > Eukaryotic type > Zinc finger > Cys2His2 PRDM

[Genes in model organisms]
- Homo sapiens (human): PRDM14
- Mus musculus (house mouse): Prdm14
- Rattus norvegicus (rat): Prdm14
- Danio rerio (zebrafish): prdm14

[References]
- Tsuneyoshi N et al. PRDM14 suppresses expression of differentiation marker genes in human embryonic stem cells. Biochem Biophys Res Commun 367:899-905 (2008) PMID:18194669
